Organism: Escherichia coli K-12
EC: 4.2.1.7

## Function
Involved in hydro-lyase activity. D-altronate = 2-dehydro-3-deoxy-D-gluconate + H(2)O.

## Reactions catalysed
D-Altronate => Water + 2-Keto-3-deoxy-D-gluconic acid

Enzyme or complex: D-altronate dehydratase (Altronate hydrolase, uxaA, UniProt P42604)